Ligand: EPHA2
Organism: Homo sapiens
Protein name: Ephrin type-A receptor 2

Receptors in cell-cell communication lists:
- EFNA3 (Ephrin-A3): listed by Baccin 2019 (via LIANA), ConnectomeDB2025, OmniPath ligrecextra; most lists have ligand and receptor the other way round; PMID 15777695, 22568954, 12907451
- EFNA4 (Ephrin-A4): listed by Baccin 2019 (via LIANA), ConnectomeDB2025, OmniPath ligrecextra; most lists have ligand and receptor the other way round; PMID 15777695, 22568954, 8755474, 10607706
- EFNA1 (Ephrin-A1): listed by ConnectomeDB2025, HPMR (via LIANA); most lists have ligand and receptor the other way round; PMID 15777695, 22568954
- EFNA2 (Ephrin-A2): listed by Baccin 2019 (via LIANA), ConnectomeDB2025; most lists have ligand and receptor the other way round; PMID 15777695, 22568954
- EFNA5 (Ephrin-A5): listed by Baccin 2019 (via LIANA), ConnectomeDB2025; most lists have ligand and receptor the other way round; PMID 15777695, 22568954
- B4DXG7: listed by OmniPath ligrecextra
- EGFR (Epidermal growth factor receptor): listed by Cellinker (via LIANA)
- FGFR1 (Fibroblast growth factor receptor 1): listed by Cellinker (via LIANA)
- FGFR3 (Fibroblast growth factor receptor 3): listed by Cellinker (via LIANA)